Enpp6 (MGI:MGI:2445171)
Organism: Mus musculus
Type: Gene Ontology causal activity model

Annotated activities:
- Enpp6 has glycerophosphodiester phosphodiesterase activity [direct assay: PMID 15788404]
- Enpp6 acts causally upstream of or within choline metabolic process [direct assay: PMID 15788404]
Other statements:
- Enpp6 (located in plasma membrane) [direct assay: PMID 15788404]